Pathway figure: JAK–STAT pathway: an emerging target for cardiovascular disease in rheumatoid arthritis and myeloproliferative neoplasms
Paper: The JAK–STAT pathway: an emerging target for cardiovascular disease in rheumatoid arthritis and myeloproliferative neoplasms. Chiara Baldini, et al. Eur Heart J. 2021 Nov 7;42(42):4389-4400. PMC8572559, F2
Automatic matches of the figure's words to Homo sapiens gene names (unchecked): JAK2, STAT3, STAT6

Caption: Clinical effects of JAK–STAT pathway activations and JAK–STAT inhibitors. (A) Stimuli, such as mechanical stretch, pressure overload and myocardial infarction, activate the JAK2/JAK2-STAT3/STAT6 pathway. This way allows the expression of the angiotensinogen gene promoter in cardiac myocytes. Angiotensinogen eventually leads to the production of angiotensin II that in turn induces the production of cardiothropin-1, a member of the IL-6 family, ultimately producing cardiac hypertrophy. The clinical effects of this pathway are cardiac hypertrophy or myocardial infarction (both could result in heart failure). Cardiotrophin-1 in turn allows the activation of the B-pathway. (B) Cytokines, such as IL-6, could activate the JAK2/JAK2-STAT3/STAT3 pathway in fibroblasts and endothelial cells. They are responsible for the endothelial damage that leads to atherosclerosis, with the formation of atheroma. There are several events linked to atherosclerotic cardiovascular disease, such as myocardial infarction, deep vein thrombosis and pulmonary embolism, cerebrovascular events (transient ischaemic attack, stroke), peripheral artery disease, and the formation of aortic aneurysms. JAK–STAT inhibitors, through the inhibition of the JAK–STAT pathway, may represent a way to prevent these adverse cardiovascular events. Baricitinib (JAK1/JAK2 inhibitor), tofacitinib (JAK1/JAK2/JAK3 inhibitor) and ruxolitinib (JAK1/JAK2 inhibitor) are treatment approved in RA and in MPNs that are hypothesized to have potential cardiovascular benefit.
